Hadhb, hydroxyacyl-CoA dehydrogenase/3-ketoacyl-CoA thiolase/enoyl-CoA hydratase (trifunctional protein), beta subunit (Rattus norvegicus)
============================================================

Lipid-related gene in the LIPID MAPS Proteome Database (LMP012940). Gene ID 171155. UniProt Q60587.

Map Location: 6q14
EC Number: 2.3.1.16
Summary: a subunit of a multienzyme complex that is involved in mitochondrial fatty acid oxidation [RGD, Feb 2006]
Catalytic Activity: Acyl-CoA + acetyl-CoA = CoA + 3-oxoacyl-CoA.
Pathway: Lipid metabolism; fatty acid beta-oxidation.
Similarity: Belongs to the thiolase family
Subcellular Location: Mitochondrion . Mitochondrion inner membrane . Mitochondrion outer membrane {ECO:0000250}. Endoplasmic reticulum .
Subunit: Octamer of 4 alpha (HADHA) and 4 beta (HADHB) subunits. Interacts with RSAD2/viperin (By similarity)
KEGG pathways: beta-Oxidation; Fatty acid biosynthesis, elongation, mitochondria; Fatty acid degradation; Fatty acid elongation; Fatty acid metabolism; Metabolic pathways; Valine, leucine and isoleucine degradation
Reactome pathways: Acyl chain remodeling of CL; Beta oxidation of decanoyl-CoA to octanoyl-CoA-CoA; Beta oxidation of hexanoyl-CoA to butanoyl-CoA; Beta oxidation of lauroyl-CoA to decanoyl-CoA-CoA; Beta oxidation of myristoyl-CoA to lauroyl-CoA; Beta oxidation of octanoyl-CoA to hexanoyl-CoA; Beta oxidation of palmitoyl-CoA to myristoyl-CoA; Fatty acid, triacylglycerol, and ketone body metabolism; Glycerophospholipid biosynthesis; Metabolism; Metabolism of lipids and lipoproteins; Mitochondrial Fatty Acid Beta-Oxidation; mitochondrial fatty acid beta-oxidation of saturated fatty acids; Phospholipid metabolism
GO function: 3-hydroxyacyl-CoA dehydrogenase activity (IDA); acetyl-CoA C-acyltransferase activity (IDA); enoyl-CoA hydratase activity (IDA); fatty-acyl-CoA binding (IDA); long-chain-3-hydroxyacyl-CoA dehydrogenase activity (IDA); long-chain-enoyl-CoA hydratase activity (IDA); NAD binding (IDA); poly(A) RNA binding (IEA); protein complex binding (IMP)
GO process: fatty acid beta-oxidation (IDA)
GO component: endoplasmic reticulum (ISS); extracellular vesicular exosome (IEA); mitochondrial fatty acid beta-oxidation multienzyme complex (IDA); mitochondrial inner membrane (ISS); mitochondrial nucleoid (IEA); mitochondrial outer membrane (ISS); mitochondrion (IDA)
Domains: Thiolase; Thiolase, C-terminal; Thiolase, N-terminal; Thiolase, active site; Thiolase, acyl-enzyme intermediate active site; Thiolase, conserved site; Thiolase-like; Thiolase-like, subgroup